Equation: uroporphyrinogen III + 2 S-adenosyl-L-methionine = precorrin-2 + 2 S-adenosyl-L-homocysteine + H(+)
Left side:
- uroporphyrinogen III [uroporphyrinogen III(8−)]: CHEBI:57308; formula C40H36N4O16, charge -8; SMILES O=C([O-])CCc1c2[nH]c(c1CC(=O)[O-])Cc1[nH]c(c(CC(=O)[O-])c1CCC(=O)[O-])Cc1[nH]c(c(CC(=O)[O-])c1CCC(=O)[O-])Cc1[nH]c(c(CCC(=O)[O-])c1CC(=O)[O-])C2
- 2 x S-adenosyl-L-methionine [S-adenosyl-L-methionine zwitterion]: CHEBI:59789; formula C15H23N6O5S, charge 1; SMILES C[S+](CC[C@H]([NH3+])C(=O)[O-])C[C@H]1O[C@@H](n2cnc3c(N)ncnc32)[C@H](O)[C@@H]1O
Right side:
- precorrin-2 [precorrin-2(7−)]: CHEBI:58827; formula C42H41N4O16, charge -7; SMILES C[C@@]1(CC(=O)[O-])/C2=C/c3[nH]c(c(CCC(=O)[O-])c3CC(=O)[O-])Cc3[nH]c(c(CC(=O)[O-])c3CCC(=O)[O-])/C=C3\[NH2+]/C(=C\C(=N2)[C@H]1CCC(=O)[O-])[C@@](C)(CC(=O)[O-])[C@@H]3CCC(=O)[O-]
- H(+) [hydron]: CHEBI:15378; formula H, charge 1; SMILES [H+]
- 2 x S-adenosyl-L-homocysteine [S-adenosyl-L-homocysteine zwitterion]: CHEBI:57856; formula C14H20N6O5S, charge 0; SMILES Nc1ncnc2c1ncn2[C@@H]1O[C@H](CSCC[C@H]([NH3+])C(=O)[O-])[C@@H](O)[C@H]1O
Reaction SMILES (left to right): O=C([O-])CCC1=C2CC3=C(CCC(=O)[O-])C(CC(=O)[O-])=C(CC4=C(CC(=O)[O-])C(CCC(=O)[O-])=C(CC5=C(CC(=O)[O-])C(CCC(=O)[O-])=C(CC(=C1CC(=O)[O-])N2)N5)N4)N3.C[S+](CC[C@H]([NH3+])C(=O)[O-])C[C@H]1O[C@@H](N2C=NC3=C2N=CN=C3N)[C@H](O)[C@@H]1O.C[S+](CC[C@H]([NH3+])C(=O)[O-])C[C@H]1O[C@@H](N2C=NC3=C2N=CN=C3N)[C@H](O)[C@@H]1O>>C[C@@]1(CC(=O)[O-])/C2=C/C3=C(CC(=O)[O-])C(CCC(=O)[O-])=C(CC4=C(CCC(=O)[O-])C(CC(=O)[O-])=C(/C=C5\[NH2+]/C(=C\C(=N2)[C@H]1CCC(=O)[O-])[C@@](C)(CC(=O)[O-])[C@@H]5CCC(=O)[O-])N4)N3.NC1=NC=NC2=C1N=CN2[C@@H]1O[C@H](CSCC[C@H]([NH3+])C(=O)[O-])[C@@H](O)[C@H]1O.NC1=NC=NC2=C1N=CN2[C@@H]1O[C@H](CSCC[C@H]([NH3+])C(=O)[O-])[C@@H](O)[C@H]1O.[H+]
Status: approved, chemically balanced.

Enzymes curated in Swiss-Prot (158 proteins, 143 organisms):
- Arabidopsis thaliana (Mouse-ear cress): UPM1 (Q42606; physiological direction left-to-right; experimental; PMID:9006913)
- Escherichia coli (strain K12): cysG (P0AEA8; experimental; PMID:2407234, PMID:8573073, PMID:9461500)
- Methanobacterium ivanovii: cobA (P29564; physiological direction left-to-right; experimental; PMID:1856165)
- Methanosarcina barkeri (strain Fusaro / DSM 804): Mbar_A1791 (Q46BL0; experimental; PMID:21197080)
- Priestia megaterium (Bacillus megaterium): cobA (P29928; physiological direction left-to-right; experimental; PMID:1906874)
- Saccharomyces cerevisiae (strain ATCC 204508 / S288c) (Baker's yeast): MET1 (P36150; experimental; PMID:10051442)
- Salmonella typhimurium (strain LT2 / SGSC1412 / ATCC 700720): cysG (P25924; experimental; PMID:14595395)
- Sinorhizobium sp: cobA (P21631; physiological direction left-to-right; experimental; PMID:2546914)
- Acinetobacter baylyi (strain ATCC 33305 / BD413 / ADP1): cysG (Q6F8G6; by sequence model)
- Actinobacillus pleuropneumoniae serotype 3 (strain JL03): cysG (B0BTC2; by sequence model)
- Actinobacillus pleuropneumoniae serotype 7 (strain AP76): cysG (B3GZA0; by sequence model)
- Actinobacillus succinogenes (strain ATCC 55618 / DSM 22257 / CCUG 43843 / 130Z): cysG (A6VPZ6; by sequence model)
- Aeromonas hydrophila subsp. hydrophila (strain ATCC 7966 / DSM 30187 / BCRC 13018 / CCUG 14551 / JCM 1027 / KCTC 2358 / NCIMB 9240 / NCTC 8049): cysG1 (A0KLD7; by sequence model); cysG2 (A0KP37; by sequence model); cysG3 (A0KQJ4; by sequence model)
- Aeromonas salmonicida (strain A449): cysG1 (A4SHL4; by sequence model); cysG2 (A4SRH0; by sequence model)
- Alcanivorax borkumensis (strain ATCC 700651 / DSM 11573 / NCIMB 13689 / SK2): cysG (Q0VQ05; by sequence model)
- Alkalilimnicola ehrlichii (strain ATCC BAA-1101 / DSM 17681 / MLHE-1): cysG (Q0A812; by sequence model)
- Azotobacter vinelandii (strain DJ / ATCC BAA-1303): cysG (C1DKY7; by sequence model)
- Bacillus subtilis (strain 168): sumT (O34744; physiological direction left-to-right; by similarity); nasF (P42437)
- Baumannia cicadellinicola subsp. Homalodisca coagulata: cysG (Q1LTP4; by sequence model)
- Blochmanniella floridana: cysG (Q7VQG9; by sequence model)
- Blochmanniella pennsylvanica (strain BPEN): cysG (Q493N1; by sequence model)
- Bordetella avium (strain 197N): cysG (Q2KWB0; by sequence model)
- Bordetella bronchiseptica (strain ATCC BAA-588 / NCTC 13252 / RB50) (Alcaligenes bronchisepticus): cysG (Q7WMM4; by sequence model)
- Bordetella parapertussis (strain 12822 / ATCC BAA-587 / NCTC 13253): cysG (Q7WB57; by sequence model)
- Bordetella pertussis (strain Tohama I / ATCC BAA-589 / NCTC 13251): cysG (Q7VZ77; by sequence model)
- Bordetella petrii (strain ATCC BAA-461 / DSM 12804 / CCUG 43448 / CIP 107267 / Se-1111R): cysG (A9HZV6; by sequence model)
- Buchnera aphidicola subsp. Acyrthosiphon pisum (strain APS) (Acyrthosiphon pisum symbiotic bacterium): cysG (P57500; by sequence model)
- Chromobacterium violaceum (strain ATCC 12472 / DSM 30191 / JCM 1249 / CCUG 213 / NBRC 12614 / NCIMB 9131 / NCTC 9757 / MK): cysG (Q7NZV7; by sequence model)
- Citrobacter koseri (strain ATCC BAA-895 / CDC 4225-83 / SGSC4696): cysG (A8AQS4; by sequence model)
- Cronobacter sakazakii (strain ATCC BAA-894) (Enterobacter sakazakii): cysG1 (A7MJ67; by sequence model); cysG2 (A7MKK9; by sequence model)
- Cyanidium caldarium (Red alga): cobA (O19889; physiological direction left-to-right; by similarity)
- Ectopseudomonas mendocina (strain ymp) (Pseudomonas mendocina): cysG (A4XUX3; by sequence model)
- Edwardsiella ictaluri (strain 93-146): cysG (C5BGP8; by sequence model)
- Enterobacter sp. (strain 638): cysG (A4WFH1; by sequence model)
- Escherichia coli (strain 55989 / EAEC): cysG (B7L4P2; by sequence model)
- Escherichia coli (strain ATCC 8739 / DSM 1576 / NBRC 3972 / NCIMB 8545 / WDCM 00012 / Crooks): cysG (B1IP96; by sequence model)
- Escherichia coli (strain K12 / DH10B): cysG (B1X716; by sequence model)
- Escherichia coli (strain K12 / MC4100 / BW2952): cysG (C4ZUM4; by sequence model)
- Escherichia coli (strain SE11): cysG (B6I2S7; by sequence model)
- Escherichia coli (strain SMS-3-5 / SECEC): cysG (B1LHG9; by sequence model)
- Escherichia coli (strain UTI89 / UPEC): cysG (Q1R5R3; by sequence model)
- Escherichia coli O127:H6 (strain E2348/69 / EPEC): cysG (B7UK79; by sequence model)
- Escherichia coli O139:H28 (strain E24377A / ETEC): cysG (A7ZSP4; by sequence model)
- Escherichia coli O157:H7: cysG (P0AEA9; by sequence model)
- Escherichia coli O157:H7 (strain EC4115 / EHEC): cysG (B5YTS6; by sequence model)
- Escherichia coli O17:K52:H18 (strain UMN026 / ExPEC): cysG (B7NDX8; by sequence model)
- Escherichia coli O1:K1 / APEC: cysG (A1AGQ2; by sequence model)
- Escherichia coli O45:K1 (strain S88 / ExPEC): cysG (B7MCY5; by sequence model)
- Escherichia coli O6:H1 (strain CFT073 / ATCC 700928 / UPEC): cysG (Q8FCW8; by sequence model)
- Escherichia coli O6:K15:H31 (strain 536 / UPEC): cysG (Q0TC92; by sequence model)
- Escherichia coli O7:K1 (strain IAI39 / ExPEC): cysG (B7NMD7; by sequence model)
- Escherichia coli O8 (strain IAI1): cysG (B7M1S1; by sequence model)
- Escherichia coli O81 (strain ED1a): cysG (B7N1F1; by sequence model)
- Escherichia coli O9:H4 (strain HS): cysG (A8A5H5; by sequence model)
- Escherichia fergusonii (strain ATCC 35469 / DSM 13698 / CCUG 18766 / IAM 14443 / JCM 21226 / LMG 7866 / NBRC 102419 / NCTC 12128 / CDC 0568-73): cysG (B7LS75; by sequence model)
- Gluconacetobacter diazotrophicus (strain ATCC 49037 / DSM 5601 / CCUG 37298 / CIP 103539 / LMG 7603 / PAl5): cysG (A9H259; by sequence model)
- Gluconobacter oxydans (strain 621H) (Gluconobacter suboxydans): cysG (Q5FP95; by sequence model)
- Hahella chejuensis (strain KCTC 2396): cysG (Q2SJB7; by sequence model)
- Halorhodospira halophila (strain DSM 244 / SL1) (Ectothiorhodospira halophila (strain DSM 244 / SL1)): cysG1 (A1WWP8; by sequence model); cysG2 (A1WYD5; by sequence model)
- Hydrogenovibrio crunogenus (strain DSM 25203 / XCL-2) (Thiomicrospira crunogena): cysG (Q31GG8; by sequence model)
- Klebsiella pneumoniae subsp. pneumoniae (strain ATCC 700721 / MGH 78578): cysG1 (A6TD45; by sequence model); cysG2 (A6TF07; by sequence model)
- Mannheimia succiniciproducens (strain KCTC 0769BP / MBEL55E): cysG (Q65T49; by sequence model)
- Methanocaldococcus jannaschii (strain ATCC 43067 / DSM 2661 / JAL-1 / JCM 10045 / NBRC 100440) (Methanococcus jannaschii): cobA (Q58375; physiological direction left-to-right; by similarity)
- Methylobacillus flagellatus (strain ATCC 51484 / DSM 6875 / VKM B-1610 / KT): cysG (Q1H3L5; by sequence model)
- Methylococcus capsulatus (strain ATCC 33009 / NCIMB 11132 / Bath): cysG (Q606C9; by sequence model)
- Neisseria meningitidis serogroup A / serotype 4A (strain DSM 15465 / Z2491): cysG (P57001; by sequence model)
- Neisseria meningitidis serogroup B (strain ATCC BAA-335 / MC58): cysG (P95370; by sequence model)
- Neisseria meningitidis serogroup C (strain 053442): cysG (A9LZ77; by sequence model)
- Neisseria meningitidis serogroup C / serotype 2a (strain ATCC 700532 / DSM 15464 / FAM18): cysG (A1KU10; by sequence model)
- Nitrosococcus oceani (strain ATCC 19707 / BCRC 17464 / JCM 30415 / NCIMB 11848 / C-107): cysG (Q3JCS0; by sequence model)
- Nitrosomonas europaea (strain ATCC 19718 / CIP 103999 / KCTC 2705 / NBRC 14298): cysG (Q820Q4; by sequence model)
- Nitrosomonas eutropha (strain DSM 101675 / C91 / Nm57): cysG (Q0AHC1; by sequence model)
- Nitrosospira multiformis (strain ATCC 25196 / NCIMB 11849 / C 71): cysG (Q2Y6L7; by sequence model)
- Paracoccus denitrificans (strain Pd 1222): nirE (Q51701)
- Pectobacterium atrosepticum (strain SCRI 1043 / ATCC BAA-672) (Erwinia carotovora subsp. atroseptica): cysG2 (Q6CZS0; by sequence model); cysG1 (Q6D1A4; by sequence model)
- Photobacterium profundum (strain SS9): cysG (Q6LM67; by sequence model)
- Photorhabdus laumondii subsp. laumondii (strain DSM 15139 / CIP 105565 / TT01) (Photorhabdus luminescens subsp. laumondii): cysG (Q7N8L2; by sequence model)
- Pseudoalteromonas atlantica (strain T6c / ATCC BAA-1087): cysG (Q15YU1; by sequence model)
- Pseudoalteromonas translucida (strain TAC 125): cysG (Q3ILQ9; by sequence model)
- Pseudomonas aeruginosa (strain ATCC 15692 / DSM 22644 / CIP 104116 / JCM 14847 / LMG 12228 / 1C / PRS 101 / PAO1): cysG (Q9I0M7; by sequence model); cobA (Q9I2W4; physiological direction left-to-right; by similarity)
- Pseudomonas aeruginosa (strain LESB58): cysG (B7UW11; by sequence model)
- Pseudomonas aeruginosa (strain UCBPP-PA14): cysG (Q02NA3; by sequence model)
- Pseudomonas entomophila (strain DSM 28517 / CCUG 61470 / CECT 7985 / L48): cysG (Q1IBC9; by sequence model)
- Pseudomonas fluorescens: cobA (P37725; physiological direction left-to-right; by similarity)
- Pseudomonas fluorescens (strain ATCC BAA-477 / NRRL B-23932 / Pf-5): cysG (Q4K9V8; by sequence model)
- Pseudomonas fluorescens (strain Pf0-1): cysG (Q3KA85; by sequence model)
- Pseudomonas fluorescens (strain SBW25): cysG (C3JY53; by sequence model)
- Pseudomonas paraeruginosa (strain DSM 24068 / PA7) (Pseudomonas aeruginosa (strain PA7)): cysG (A6V4H6; by sequence model)
- Pseudomonas putida (strain ATCC 47054 / DSM 6125 / CFBP 8728 / NCIMB 11950 / KT2440): cysG (Q88FT3; by sequence model)
- Pseudomonas putida (strain ATCC 700007 / DSM 6899 / JCM 31910 / BCRC 17059 / LMG 24140 / F1): cysG (A5W1H7; by sequence model)
- Pseudomonas putida (strain W619): cysG (B1JBD9; by sequence model)
- Pseudomonas savastanoi pv. phaseolicola (strain 1448A / Race 6) (Pseudomonas syringae pv. phaseolicola (strain 1448A / Race 6)): cysG (Q48H75; by sequence model)
- Pseudomonas syringae pv. syringae (strain B728a): cysG (Q4ZRL6; by sequence model)
- Pseudomonas syringae pv. tomato (strain ATCC BAA-871 / DC3000): cysG (Q87ZT0; by sequence model)
- Psychrobacter arcticus (strain DSM 17307 / VKM B-2377 / 273-4): cysG (Q4FSU1; by sequence model)
- Psychrobacter cryohalolentis (strain ATCC BAA-1226 / DSM 17306 / VKM B-2378 / K5): cysG (Q1QAX7; by sequence model)
- Psychrobacter sp. (strain PRwf-1): cysG (A5WEG6; by sequence model)
- Psychromonas ingrahamii (strain DSM 17664 / CCUG 51855 / 37): cysG (A1SRP9; by sequence model)
- Ruminiclostridium josui (Clostridium josui): hemD (Q59294)
- Ruthia magnifica subsp. Calyptogena magnifica: cysG (A1AVU5; by sequence model)
- Saccharophagus degradans (strain 2-40 / ATCC 43961 / DSM 17024): cysG (Q21K21; by sequence model)
- Salmonella agona (strain SL483): cysG (B5F8J0; by sequence model)
- Salmonella arizonae (strain ATCC BAA-731 / CDC346-86 / RSK2980): cysG (A9MME5; by sequence model)
- Salmonella choleraesuis (strain SC-B67): cysG (Q57IZ5; by sequence model)
- Salmonella dublin (strain CT_02021853): cysG (B5FJQ1; by sequence model)
- Salmonella enteritidis PT4 (strain P125109): cysG (B5R2C7; by sequence model)
- Salmonella gallinarum (strain 287/91 / NCTC 13346): cysG (B5R7N6; by sequence model)
- Salmonella heidelberg (strain SL476): cysG (B4TKQ4; by sequence model)
- Salmonella newport (strain SL254): cysG (B4SVI1; by sequence model)
- Salmonella paratyphi A (strain AKU_12601): cysG (B5BH22; by sequence model)
- Salmonella paratyphi A (strain ATCC 9150 / SARB42): cysG (Q5PLV8; by sequence model)
- Salmonella paratyphi B (strain ATCC BAA-1250 / SPB7): cysG (A9MT45; by sequence model)
- Salmonella paratyphi C (strain RKS4594): cysG (C0Q0F3; by sequence model)
- Salmonella schwarzengrund (strain CVM19633): cysG (B4TY38; by sequence model)
- Salmonella typhi: cysG (Q8Z201; by sequence model)
- Schizosaccharomyces pombe (strain 972 / ATCC 24843) (Fission yeast): SPCC1739.06c (O74468)
- Serratia proteamaculans (strain 568): cysG1 (A8G9Y3; by sequence model); cysG2 (A8GKQ1; by sequence model)
- Shigella boydii serotype 18 (strain CDC 3083-94 / BS512): cysG (B2U3H4; by sequence model)
- Shigella boydii serotype 4 (strain Sb227): cysG (Q31VS0; by sequence model)
- Shigella dysenteriae serotype 1 (strain Sd197): cysG (Q32AZ8; by sequence model)
- Shigella flexneri: cysG (Q83JB3; by sequence model)
- Shigella flexneri serotype 5b (strain 8401): cysG (Q0SZU8; by sequence model)
- Shigella sonnei (strain Ss046): cysG (Q3YWQ3; by sequence model)
- Sodalis glossinidius (strain morsitans): cysG (Q2NVN0; by sequence model)
- Stutzerimonas stutzeri (strain A1501) (Pseudomonas stutzeri): cysG (A4VLU6; by sequence model)
- Synechococcus elongatus (strain ATCC 33912 / PCC 7942 / FACHB-805) (Anacystis nidulans R2): cobA (P42451; physiological direction left-to-right; by similarity)
- Synechocystis sp. (strain ATCC 27184 / PCC 6803 / Kazusa): cobA (Q55749; physiological direction left-to-right; by similarity)
- Thioalkalivibrio sulfidiphilus (strain HL-EbGR7): cysG (B8GUD3; by sequence model)
- Thiobacillus denitrificans (strain ATCC 25259 / T1): cysG (Q3SG32; by sequence model)
- Tolumonas auensis (strain DSM 9187 / NBRC 110442 / TA 4): cysG (C4LAG5; by sequence model)
- Vesicomyosocius okutanii subsp. Calyptogena okutanii (strain HA): cysG (A5CXE4; by sequence model)
- Xylella fastidiosa (strain 9a5c): cysG (Q9PF46; by sequence model)
- Xylella fastidiosa (strain M12): cysG (B0U4X0; by sequence model)
- Xylella fastidiosa (strain M23): cysG (B2I985; by sequence model)
- Xylella fastidiosa (strain Temecula1 / ATCC 700964): cysG (Q87AI5; by sequence model)
- Yersinia enterocolitica serotype O:8 / biotype 1B (strain NCTC 13174 / 8081): cysG1 (A1JJS8; by sequence model); cysG2 (A1JSB7; by sequence model)
- Yersinia pestis: cysG (Q74Y23; by sequence model)
- Yersinia pestis (strain Pestoides F): cysG1 (A4TGU8; by sequence model); cysG2 (A4TPZ1; by sequence model)
- Yersinia pestis bv. Antiqua (strain Antiqua): cysG (Q1C2P9; by sequence model)
- Yersinia pestis bv. Antiqua (strain Nepal516): cysG2 (Q1CCP6; by sequence model); cysG1 (Q1CLS2; by sequence model)
- Yersinia pseudotuberculosis serotype I (strain IP32953): cysG2 (Q664M6; by sequence model); cysG1 (Q66EC9; by sequence model)
- Yersinia pseudotuberculosis serotype O:1b (strain IP 31758): cysG1 (A7FLY4; by sequence model); cysG2 (A7FNS9; by sequence model)
- Zymomonas mobilis subsp. mobilis (strain ATCC 31821 / ZM4 / CP4): cysG (Q5NRM4; by sequence model)

Literature: PMID:11980703, PMID:2407234

Enzyme classification: EC 2.1.1.107, uroporphyrinogen-III C-methyltransferase
Gene Ontology function: GO:0004851 uroporphyrin-III C-methyltransferase activity
Cross-references: EcoCyc RXN-13403; MetaCyc RXN-13403; KEGG R03194
Comment: Multi-step reaction: RHEA:19089 and RHEA:21972
Rhea entry RHEA:32459.
